L-plastin Ser5 phosphorylation cascade in cancer cells
L-plastin Ser5 phosphorylation is modulated by the PI3K/SGK pathway and promotes breast cancer cell invasiveness. Raquel A. C. Machado, et al. Cell Commun Signal. 2021;19:22. PMC7898450, F8

L-plastin Ser5 phosphorylation cascade in cancer cells. The ERK/MAPK and PI3K pathways are frequently dysregulated in cancer. Upon activation of these signalling pathways, their downstream effector kinases RSK1/2 and SGK3, respectively, are able to phosphorylate L-plastin on its residue Ser5. This phosphorylation leads to increased L-plastin bundling activity as well as enhanced recruitment to invadopodia and ECM degradation, promoting the invasiveness of the cancer cell

Candidate Homo sapiens genes, from OCR of the figure and alias matching: RPS6KA3, RPS6KA1, MAPK1, MAPK3, MAPK11, MAPK12, MAPK13, MAPK14, MAPK8, MAPK9, MAPK10, EPHB2, LCP1, ACTA1, ACTA2, ACTB, ACTC1, ACTG1, ACTG2, SGK3, PIK3CA, PIK3CB, PIK3CD, PIK3CG, PIK3R3, PIK3R4, PIK3R5, PIK3R6, PIK3R1, PIK3R2, ANGPT1, ANGPT2, ANGPT4, AREG, BDNF, CSF1, EFNA1, EFNA2, EFNA3, EFNA4, EFNA5, EGF, EREG, FGF1, FGF10, FGF16, FGF17, FGF18, FGF19, FGF2, FGF20, FGF21, FGF22, FGF23, FGF3, FGF4, FGF5, FGF6, FGF7, FGF8, FGF9, FLT3LG, HGF, IGF1, IGF2, INS, KITLG, NGF, NTF3, NTF4, PDGFA, PDGFB, PDGFC, PDGFD, PGF, TGFA, VEGFA, VEGFB, VEGFC, VEGFD
